Pathway figure: Gene interaction network of upregulated and downregulated DEGs in TP-treated PC1 (A,B, respectively) and PC2 cells (C,D, respectively) identified by STRING software using a high confidence interaction score (0.700)
Paper: Transcriptome of Two Canine Prostate Cancer Cells Treated With Toceranib Phosphate Reveals Distinct Antitumor Profiles Associated With the PDGFR Pathway. Priscila E. Kobayashi, et al. Front Vet Sci. 2020;7:561212. PMC7726326, F7
Text mining of the figure suggests these Homo sapiens genes: PLAT, GNAL, FOSB, CENPH, SRGN, CENPK, CENPP, CLSPN, ACLY, MCM2, TIPIN, LUM, SQLE, DTL, FMOD, ALDOC, FGF2, HELLS, NOP2, FUS, EBP, MMP1, DHCR24, MMP3, FDPS

Caption: Gene interaction network of upregulated and downregulated DEGs in TP-treated PC1 (A,B, respectively) and PC2 cells (C,D, respectively) identified by STRING software using a high confidence interaction score (0.700). Circles represent genes, and lines represent protein-protein associations.
